lrrc8aa (ZFIN:ZDB-GENE-030131-5853)
Organism: Danio rerio
Type: Gene Ontology causal activity model

Annotated activities:
- lrrc8aa has volume-sensitive anion channel activity [mutant phenotype: PMID 27688432]